Reaction: NADH + decanal = (1S,6R)-isopiperitenol + NAD(+)
Not balanced or not checked.
Compounds:
- NADH (MNXM10; chebi:57945), C21H27N7O14P2, charge -2, SMILES NC(=O)C1=CN([C@@H]2O[C@H](COP(=O)([O-])OP(=O)([O-])OC[C@H]3O[C@@H](N4C=NC5=C4N=CN=C5N)[C@H](O)[C@@H]3O)[C@@H](O)[C@H]2O)C=CC1
- decanal (MNXM7260; chebi:31457), C10H20O, charge 0, SMILES CCCCCCCCCC=O
- (1S,6R)-isopiperitenol (MNXM2038; chebi:15406), C10H16O, charge 0, SMILES C=C(C)[C@H]1CCC(C)=C[C@@H]1O
- NAD(+) (MNXM8; chebi:57540), C21H26N7O14P2, charge -1, SMILES NC(=O)C1=CC=C[N+]([C@@H]2O[C@H](COP(=O)([O-])OP(=O)([O-])OC[C@H]3O[C@@H](N4C=NC5=C4N=CN=C5N)[C@H](O)[C@@H]3O)[C@@H](O)[C@H]2O)=C1

The same reaction in each source database:
- ModelSEED: NAD + 5 H+ + (-)-trans-Isopiperitenol = NADH + Decanal

Names: alcohol dehydrogenase [NAD(P)+]; ALCOHOL-DEHYDROGENASE-NADP+-RXN.c.metaexp.CPD-263_CPD-8490_NAD_NADH; alcohol dehydrogenase [NAD(P)]; alcohol:NAD(P)+ oxidoreductase; aldehyde reductase (NADPH/NADH); retinal reductase; alcohol dehydrogenase [NAD(P)(+)]
EC numbers: 1.1.1.71 (alcohol dehydrogenase [NAD(P)(+)])
Source identifiers: ModelSEED rxn36045
MetaNetX MNXR181380
